panaxytriol
Mus musculus, Comparative Toxicogenomics Database, MeSH C057682

Interactions in context:
- panaxytriol inhibits the reaction [Lipopolysaccharides results in increased expression of IL1B mRNA] (PMID 33602508)
- panaxytriol inhibits the reaction [Lipopolysaccharides results in increased expression of IL6 mRNA] (PMID 33602508)
- panaxytriol inhibits the reaction [[Lipopolysaccharides results in increased expression of NOS2 protein] which results in increased abundance of Nitric Oxide] (PMID 33602508)
- panaxytriol inhibits the reaction [Lipopolysaccharides results in increased localization of RELA protein] (PMID 33602508)
- panaxytriol inhibits the reaction [Lipopolysaccharides results in increased expression of TNF mRNA] (PMID 33602508)

Effects on cell and tissue processes:
- panaxytriol inhibits the reaction [Lipopolysaccharides results in increased positive regulation of microglial cell activation], in Microglia, Cell Line (PMID 33602508)
